# Takenouchi-Kosaki syndrome
KEGG disease H02667
Category: Congenital malformation

Takenouchi-Kosaki syndrome (TKS) is a recently recognized autosomal dominant disorder caused by mutations in CDC42. TKS is characterized by intellectual disability, macrothrombocytopenia, camptodactyly, structural brain abnormalities with sensorineural deafness, hypothyroidism, and frequent infections. CDC42 encodes a small GTPase of the RHO family modulating multiple signaling pathways controlling cell polarity and migration, endocytosis, and cell cycle progression.

Genes
* CDC42 (cell division cycle 42)

Pathways
* IGSF CAM signaling (hsa04517)

Networks
* IgSF CAM signaling (nt06546)

Classification
* Human diseases in ICD-11 classification > 20 Developmental anomalies > Multiple developmental anomalies or syndromes > LD2F  Syndromes with multiple structural anomalies, without predominant body system involvement
* Pathway-based classification of diseases > Cellular processes > nt06546  IgSF CAM signaling

Cross-references
* ICD-11: LD2F.Y
* OMIM: 619841

References
* Takenouchi T et al. Macrothrombocytopenia and developmental delay with a de novo CDC42 mutation: Yet another locus for thrombocytopenia and developmental delay. Am J Med Genet A 167A:2822-5 (2015) doi:10.1002/ajmg.a.37275
* Martinelli S et al. Functional Dysregulation of CDC42 Causes Diverse Developmental Phenotypes. Am J Hum Genet 102:309-320 (2018) doi:10.1016/j.ajhg.2017.12.015
* Uehara T et al. Pathogenetic basis of Takenouchi-Kosaki syndrome: Electron microscopy study using platelets in patients and functional studies in a Caenorhabditis elegans model. Sci Rep 9:4418 (2019) doi:10.1038/s41598-019-40988-7
